SRC (SRC proto-oncogene, non-receptor tyrosine kinase)
Gallus gallus, Phospho.ELM

Substrates and sites (4):
- ANXA2 (annexin A2): Y24 EGDHSLPPSAYATVKAYSNFD; PMID 2143014
- ENSGALP00000036444: Y93 PLPTSSLPEGYYEEAVPLSPG; Y94 LPTSSLPEGYYEEAVPLSPGK; Y451 GSSTDPGALHYDYIDVEMTAS; Y453 STDPGALHYDYIDVEMTASVI; PMID 9655255
- Q01406: Y430 AEPKTPSSPVYQDAVSYDAES; Y477 QEAVSQREAEYEPETVYEVAG; Y483 REAEYEPETVYEVAGAGDHYQ; Y499 GDHYQAEENTYDEYENELGIT; PMID 8578591
- SRC (SRC proto-oncogene, non-receptor tyrosine kinase): Y416 GLARLIEDNEYTARQGAKFPI; PMID 6273838
